RHEA:44968: (2E)-tetradecenoyl-CoA + NADPH + H(+) = tetradecanoyl-CoA + NADP(+)

Left side:
- (2E)-tetradecenoyl-CoA [trans-tetradec-2-enoyl-CoA(4−)]: CHEBI:61405; formula C35H56N7O17P3S, charge -4; SMILES CCCCCCCCCCC/C=C/C(=O)SCCNC(=O)CCNC(=O)[C@H](O)C(C)(C)COP(=O)([O-])OP(=O)([O-])OC[C@H]1O[C@@H](n2cnc3c(N)ncnc32)[C@H](O)[C@@H]1OP(=O)([O-])[O-]
- NADPH [NADPH(4−)]: CHEBI:57783; formula C21H26N7O17P3, charge -4; SMILES NC(=O)C1=CN([C@@H]2O[C@H](COP(=O)([O-])OP(=O)([O-])OC[C@H]3O[C@@H](n4cnc5c(N)ncnc54)[C@H](OP(=O)([O-])[O-])[C@@H]3O)[C@@H](O)[C@H]2O)C=CC1
- H(+) [hydron]: CHEBI:15378; formula H, charge 1; SMILES [H+]
Right side:
- tetradecanoyl-CoA [myristoyl-CoA(4−)]: CHEBI:57385; formula C35H58N7O17P3S, charge -4; SMILES CCCCCCCCCCCCCC(=O)SCCNC(=O)CCNC(=O)[C@H](O)C(C)(C)COP(=O)([O-])OP(=O)([O-])OC[C@H]1O[C@@H](n2cnc3c(N)ncnc32)[C@H](O)[C@@H]1OP(=O)([O-])[O-]
- NADP(+) [NADP(3−)]: CHEBI:58349; formula C21H25N7O17P3, charge -3; SMILES NC(=O)c1ccc[n+]([C@@H]2O[C@H](COP(=O)([O-])OP(=O)([O-])OC[C@H]3O[C@@H](n4cnc5c(N)ncnc54)[C@H](OP(=O)([O-])[O-])[C@@H]3O)[C@@H](O)[C@H]2O)c1
Reaction SMILES (left to right): CCCCCCCCCCC/C=C/C(=O)SCCNC(=O)CCNC(=O)[C@H](O)C(C)(C)COP(=O)([O-])OP(=O)([O-])OC[C@H]1O[C@@H](N2C=NC3=C(N)N=CN=C32)[C@H](O)[C@@H]1OP(=O)([O-])[O-].NC(=O)C1=CN([C@@H]2O[C@H](COP(=O)([O-])OP(=O)([O-])OC[C@H]3O[C@@H](N4C=NC5=C4N=CN=C5N)[C@H](OP(=O)([O-])[O-])[C@@H]3O)[C@@H](O)[C@H]2O)C=CC1.[H+]>>CCCCCCCCCCCCCC(=O)SCCNC(=O)CCNC(=O)[C@H](O)C(C)(C)COP(=O)([O-])OP(=O)([O-])OC[C@H]1O[C@@H](N2C=NC3=C2N=CN=C3N)[C@H](O)[C@@H]1OP(=O)([O-])[O-].NC(=O)C1=CC=C[N+]([C@@H]2O[C@H](COP(=O)([O-])OP(=O)([O-])OC[C@H]3O[C@@H](N4C=NC5=C4N=CN=C5N)[C@H](OP(=O)([O-])[O-])[C@@H]3O)[C@@H](O)[C@H]2O)=C1
Status: approved, chemically balanced.
Specific form of: a long-chain (2E)-enoyl-CoA + NADPH + H(+) = a long-chain 2,3-saturated fatty acyl-CoA + NADP(+) (RHEA:87663)

Enzymes curated in Swiss-Prot (5 proteins, 5 organisms):
- Cavia porcellus (Guinea pig): PECR, Peroxisomal trans-2-enoyl-CoA reductase (Q9JIF5; physiological direction left-to-right; experimental; PMID:10811639)
- Homo sapiens (Human): PECR, Peroxisomal trans-2-enoyl-CoA reductase (Q9BY49; physiological direction left-to-right; by similarity)
- Mus musculus (Mouse): Pecr, Peroxisomal trans-2-enoyl-CoA reductase (Q99MZ7; physiological direction left-to-right; by similarity)
- Pongo abelii (Sumatran orangutan) (Pongo pygmaeus abelii): PECR, Peroxisomal trans-2-enoyl-CoA reductase (Q5RCH8; physiological direction left-to-right; by similarity)
- Rattus norvegicus (Rat): Pecr, Peroxisomal trans-2-enoyl-CoA reductase (Q9WVK3; physiological direction left-to-right; by similarity)

Literature: PMID:18479707, PMID:10811639
